Relations of Homo sapiens GRID2 in Comparative Toxicogenomics Database, through Pathway Commons
This database curates links between chemicals and genes. Its gene-to-gene pairs are inferred by rule, often only because both genes are linked to the same chemical, so the cited papers may not show a direct effect.

GRID2 is affected by Arsenic [PMID 25304211]; CGP 52608 [PMID 28238834]; Delta(9)-tetrahydrocannabinol [PMID 29691375]; FR900359 [PMID 37730182]; O-methyleugenol [PMID 32234424]; aflatoxin B1 [PMID 30157460, 32234424]; amphotericin B [PMID 28534445]; benzo[a]pyrene [PMID 27901495]; bis(2-ethylhexyl) phthalate [PMID 31163220]; casticin [PMID 27862857]; lead(0) [PMID 28903495]; triclosan [PMID 30510588].
GRID2 is in a complex with RORA.